# ATP binding cassette subfamily F
Organism: Homo sapiens
Source: HGNC, mainclass

Members (3):
ABCF1, ABCF2, ABCF3